Regulator: IRF5 (interferon regulatory factor 5)
Species: Homo sapiens
Database: CollecTRI2
Regulator class: DNA-binding transcription factor
Content: signed links from curated resources and from text mining of abstracts (ExTRI2); counts in brackets are statements of an increase or a decrease

Activated targets (54):
- HIF1A (hypoxia inducible factor 1 subunit alpha): ExTRI2 (3 up, 0 down); PMID 27545875, 26046638
- CASP9 (caspase 9): ExTRI2; PMID 36343723
- TNF (tumor necrosis factor): ExTRI2, TRRUST, IntAct, SIGNOR, CytReg, GEREDB, DoRothEA_A (22 up, 3 down); PMID 20237317, 21240265, 20935208, 18332133, 15665823, 28820065, 31086271, 22995936 and 13 more
- NOS2 (nitric oxide synthase 2): ExTRI2 (5 up, 0 down); PMID 21253574, 34958971, 36010574, 31999809, 29762983, 30593537, 32123346
- IFNA10 (interferon alpha 10): CytReg; PMID 12138184
- IFNA8 (interferon alpha 8): ExTRI2, CytReg (2 up, 0 down); PMID 12138184, 11303025
- CXCL8 (C-X-C motif chemokine ligand 8): ExTRI2, CytReg, GEREDB (3 up, 0 down); PMID 18332133, 12138184
- CCL19 (C-C motif chemokine ligand 19): CytReg; PMID 17182562
- CCL5 (C-C motif chemokine ligand 5): ExTRI2, CytReg, GEREDB (4 up, 0 down); PMID 12138184, 18332133, 31086271
- IFNA14 (interferon alpha 14): CytReg (4 up, 0 down); PMID 11303025, 12138184
- IL9 (interleukin 9): ExTRI2; PMID 21240265
- CD274 (CD274 molecule): ExTRI2; PMID 28123883
- IFNA5 (interferon alpha 5): CytReg; PMID 12138184
- CCL4L2 (C-C motif chemokine ligand 4 like 2): ExTRI2; PMID 12138184
- TNFSF13B (TNF superfamily member 13b): ExTRI2 (2 up, 0 down); PMID 25076492, 22784990, 35874922
- SOX2 (SRY-box transcription factor 2): ExTRI2; PMID 33780016
- IL1B (interleukin 1 beta): ExTRI2, SIGNOR, CytReg (7 up, 0 down); PMID 26315890, 21240265, 25565375, 36088512, 29971953
- CASP8 (caspase 8): ExTRI2 (2 up, 0 down); PMID 37227774, 19028697
- IFNA17 (interferon alpha 17): CytReg; PMID 12138184
- HK2 (hexokinase 2): ExTRI2; PMID 33423291
- IFNA13 (interferon alpha 13): CytReg (2 up, 0 down); PMID 18824541, 12138184
- CDKN1A (cyclin dependent kinase inhibitor 1A): ExTRI2, NTNU Curated (4 up, 0 down); PMID 19129183, 21133648, 22507190, 14559832, 36343723
- IFNA2 (interferon alpha 2): CytReg (2 up, 0 down); PMID 12138184, 11303025
- PTGFR (prostaglandin F receptor): ExTRI2; PMID 30006439
- IL23A (interleukin 23 subunit alpha): ExTRI2 (6 up, 1 down); PMID 24453413, 31783404, 32456211, 21240265, 29971953, 34227806, 24866378
- IFNA4 (interferon alpha 4): CytReg (6 up, 0 down); PMID 18824541, 12138184, 18332133
- PTGS2 (prostaglandin-endoperoxide synthase 2): ExTRI2; PMID 30006439
- CCL4 (C-C motif chemokine ligand 4): ExTRI2, GEREDB (2 up, 0 down); PMID 12138184, 31086271, 25279834
- PRTN3 (proteinase 3): ExTRI2; PMID 26063186
- LDHA (lactate dehydrogenase A): ExTRI2; PMID 37594849
- PRDM1 (PR/SET domain 1): ExTRI2, NTNU Curated (7 up, 0 down); PMID 20176957, 22116829, 34363796
- IL6 (interleukin 6): ExTRI2, CytReg, GEREDB (12 up, 5 down); PMID 20935208, 25565375, 18332133, 15665823, 19430534, 23616277, 30061415, 34958971 and 9 more
- BRAF (B-Raf proto-oncogene, serine/threonine kinase): ExTRI2; PMID 22507190
- IFNA21 (interferon alpha 21): CytReg; PMID 12138184
- IL12A (interleukin 12A): ExTRI2, CytReg (3 up, 0 down); PMID 19164128, 16824573
- P2RX4 (purinergic receptor P2X 4): ExTRI2 (2 up, 0 down); PMID 29927790, 24818655, 28413195
- CCL3 (C-C motif chemokine ligand 3): ExTRI2, CytReg (2 up, 1 down); PMID 12138184, 35963621, 25279834
- MNDA (myeloid cell nuclear differentiation antigen): ExTRI2 (2 up, 0 down); PMID 22116829
- IL12B (interleukin 12B): ExTRI2, GOA, CytReg, GEREDB (10 up, 4 down); PMID 22412986, 24532789, 15665823, 16824573, 19430534, 31243648, 24453413, 26085680 and 8 more
- MMP3 (matrix metallopeptidase 3): ExTRI2 (3 up, 0 down); PMID 29274624
- PLOD2 (procollagen-lysine,2-oxoglutarate 5-dioxygenase 2): ExTRI2; PMID 37577214
- CXCL10 (C-X-C motif chemokine ligand 10): ExTRI2, CytReg (2 up, 0 down); PMID 12138184, 29847542
- CXCR5 (C-X-C motif chemokine receptor 5): ExTRI2; PMID 37622691
- SIRT6 (sirtuin 6): ExTRI2; PMID 33423291
- AR (androgen receptor): ExTRI2; PMID 33780016
- ZNF217 (zinc finger protein 217): ExTRI2 (2 up, 0 down); PMID 35362545
- IFNB1 (interferon beta 1): ExTRI2, CytReg, GEREDB (20 up, 5 down); PMID 19129183, 18824541, 11303025, 18332133, 23616277, 26085680, 23770228, 25891802 and 12 more
- CCL1 (C-C motif chemokine ligand 1): ExTRI2, GEREDB (2 up, 0 down); PMID 12138184
- CSF1 (colony stimulating factor 1): ExTRI2; PMID 24638980
- IFNA1 (interferon alpha 1): ExTRI2, TRRUST, GOA, CytReg (21 up, 4 down); PMID 17301153, 12600985, 11303025, 20935208, 12138184, 23251221, 29361124, 15805103 and 9 more
- CXCL13 (C-X-C motif chemokine ligand 13): ExTRI2; PMID 37622691, 25533286
- TRIM59 (tripartite motif containing 59): ExTRI2 (3 up, 0 down); PMID 28820065
- CXCL3 (C-X-C motif chemokine ligand 3): ExTRI2; PMID 26283380
- CCL2 (C-C motif chemokine ligand 2): ExTRI2, GEREDB (3 up, 0 down); PMID 12138184, 28082458

Repressed targets (25):
- ARG1 (arginase 1): ExTRI2 (0 up, 2 down); PMID 34505619, 30933483
- CCAT1 (colon cancer associated transcript 1): ExTRI2; PMID 31681610
- CD86 (CD86 molecule): ExTRI2; PMID 34337719
- CDH1 (cadherin 1): ExTRI2 (0 up, 3 down); PMID 36782048
- CREB1 (cAMP responsive element binding protein 1): ExTRI2; PMID 31127629
- CSF1R (colony stimulating factor 1 receptor): ExTRI2; PMID 31127629
- CXCR4 (C-X-C motif chemokine receptor 4): ExTRI2; PMID 22933628, 22053985
- DOCK2 (dedicator of cytokinesis 2): ExTRI2 (1 up, 1 down); PMID 27210752, 25076492, 22431588
- GCLM (glutamate-cysteine ligase modifier subunit): ExTRI2; PMID 36343723
- GHITM (growth hormone inducible transmembrane protein): ExTRI2; PMID 36042203
- IFNG (interferon gamma): ExTRI2; PMID 33369221
- IKZF1 (IKAROS family zinc finger 1): ExTRI2, NTNU Curated (0 up, 3 down); PMID 22535200
- IL10 (interleukin 10): ExTRI2, SIGNOR (2 up, 8 down); PMID 22025054, 21240265, 24453413, 25595782, 35963621, 29847542
- IL2 (interleukin 2): ExTRI2 (0 up, 2 down); PMID 27987522
- IL4 (interleukin 4): ExTRI2; PMID 35963621
- IRF4 (interferon regulatory factor 4): ExTRI2 (0 up, 3 down); PMID 29367853, 32456211, 31892541
- MAPK1 (mitogen-activated protein kinase 1): ExTRI2; PMID 31127629
- MRC1 (mannose receptor C-type 1): ExTRI2 (0 up, 2 down); PMID 34337719, 34505619
- NFATC1 (nuclear factor of activated T cells 1): ExTRI2; PMID 31127629
- NFE2L2 (NFE2 like bZIP transcription factor 2): ExTRI2; PMID 36343723
- PDLIM7 (PDZ and LIM domain 7): TRRUST; PMID 16140744
- TBK1 (TANK binding kinase 1): ExTRI2 (0 up, 2 down); PMID 36343723
- TGFB1 (transforming growth factor beta 1): ExTRI2; PMID 25939064
- TNFSF10 (TNF superfamily member 10): CytReg (0 up, 2 down); PMID 19028697
- WNT5A (Wnt family member 5A): ExTRI2 (0 up, 3 down); PMID 36782048

Targets with no sign in the literature, given a positive sign by the database's default rules (20):
- AKT2 (AKT serine/threonine kinase 2): ExTRI2; PMID 27545875
- ATG5 (autophagy related 5): ExTRI2; PMID 30593537
- BAK1 (BCL2 antagonist/killer 1): ExTRI2; PMID 14559832
- BANK1 (B cell scaffold protein with ankyrin repeats 1): ExTRI2; PMID 24582590
- BAX (BCL2 associated X, apoptosis regulator): ExTRI2; PMID 14559832
- CCR2 (C-C motif chemokine receptor 2): ExTRI2; PMID 22933628
- CD83 (CD83 molecule): ExTRI2; PMID 23339870
- DAPK2 (death associated protein kinase 2): ExTRI2; PMID 14559832
- EDN1 (endothelin 1): ExTRI2; PMID 34958971
- FCGR2B (Fc gamma receptor IIb): ExTRI2; PMID 22116829
- IL1A (interleukin 1 alpha): ExTRI2; PMID 30061415
- MAPK3 (mitogen-activated protein kinase 3): ExTRI2; PMID 29367853
- MYC (MYC proto-oncogene, bHLH transcription factor): ExTRI2; PMID 29367853
- NCF1 (neutrophil cytosolic factor 1): ExTRI2; PMID 30593537
- PIK3CG (phosphatidylinositol-4,5-bisphosphate 3-kinase catalytic subunit gamma): ExTRI2; PMID 38175709
- PLXNC1 (plexin C1): ExTRI2; PMID 34277610
- PTPN22 (protein tyrosine phosphatase non-receptor type 22): GEREDB; PMID 17158136
- RORC (RAR related orphan receptor C): ExTRI2; PMID 32737976
- TBX21 (T-box transcription factor 21): ExTRI2; PMID 32737976
- VCAM1 (vascular cell adhesion molecule 1): ExTRI2; PMID 28818665
